Valine, leucine and isoleucine biosynthesis in an organism that the file does not name
Subsystem of OptFlux repository model iCM925, a genome-scale metabolic model of an organism that the file does not name. It holds 10 reactions and 11 genes.

1. AHBPL
   2obut + hethmpp <=> 2ahbut + thmpp  (cytoplasm)
   Genes: Cbei_2730 or Cbei_2868 or Cbei_2647 or Cbei_0212

2. AHBNOOR
   2ahbut + h => 3h3mop  (cytoplasm)
   Genes: Cbei_0218

3. DMPOR
   23dhmp + nadp <=> 3h3mop + nadph  (cytoplasm)
   Genes: Cbei_0218

4. ALMM
   alac-S + h => 3h3mob  (cytoplasm)
   Genes: Cbei_0218

5. DHMBDH
   23dhmb + nadp <=> 3h3mob + nadph  (cytoplasm)
   Genes: Cbei_0218

6. Dihydroxy-acid dehydratase (2,3-dihydroxy-3-methylpentanoate), EC 4.2.1.9
   23dhmp => 3mop + h2o  (cytoplasm)
   Genes: Cbei_4127 or Cbei_4095 or Cbei_1510

7. 3-isopropylmalate dehydrogenase, EC 1.1.1.85
   3c2hmp + nad <=> 3c4mop + h + nadh  (cytoplasm)
   Genes: Cbei_0216

8. 2-Oxo-4-methyl-3-carboxypentanoate decarboxylation, EC 1.1.1.85
   3c4mop + h => 4mop + co2  (cytoplasm)

9. 3-isopropylmalate dehydratase, EC 4.2.1.33
   3c2hmp <=> 2ippm + h2o  (cytoplasm)
   Genes: Cbei_0214 or Cbei_0215

10. 2-isopropylmalate hydratase, EC 4.2.1.33
   2ippm + h2o <=> 3c3hmp  (cytoplasm)
   Genes: Cbei_0214 or Cbei_0215